Automatic matches of the figure's words to Homo sapiens gene names (unchecked): TLR4, SMAD2, SMAD3, SMAD4, BCL2

Caption: Signaling pathways regulating hepatic stellate cell activation in alcoholic liver disease. Alcohol consumption causes hepatocyte damage, which subsequently induces apoptosis. Alcohol dehydrogenase (ADH) oxidizes alcohol to acetaldehyde that is converted to acetate by acetaldehyde dehydrogenase (ALDH). Acetaldehyde directly targets hepatic stellate cells (HSCs). Alcohol reduces glutathione (GSH) synthesis and acetaldehyde inhibits GSH activity in hepatocytes. Levels of the S-adenosylmethionine (SAMe) are also markedly reduced. Alcohol consumption increases permeability of the intestine to bacterial endotoxin that in turn, elevates serum lipopolysaccharide (LPS) levels. LPS directly enhances HSCs activation by upregulating transforming growth factor (TGF)- signaling. TGF-β1 derived from activated Kupffer cells and damaged hepatocytes binds to TGF receptors. Phospho-Smad2/3 and Smad4 complexes translocate into the nucleus, display DNA-binding activity, and activate expression of genes related to fibrosis. Extracellular molecules, such as LPS, tumor necrosis factor (TNF)-α, interleukin (IL)-1, and reactive oxygen species (ROS), activate IκB kinase (IKK) that, in turn, phosphorylates IκB, resulting in ubiquitination, dissociation of IκBα from nuclear factor kappa B (NF-κB), and eventually, degradation of IκB by the proteasome. The activated NF-κB is then translocated into the nucleus and binds to specific DNA response elements. NF-B-dependent pathways are involved in the expression of the anti-apoptotic protein B-cell lymphoma 2 (Bcl2). Leptin binds ObRb, activating the phosphoinositide 3-kinase (PI3K)/Akt pathway and inducing matrix deposition by increasing expression of tissue inhibitor of metalloproteinases (TIMPs). Leptin also inhibits matrix degradation by decreasing expression of Matrix metalloproteinases (MMPs). Osteopontin (OPN) positively stimulates the PI3K/Akt pathway. The cannabinoid receptor CB2 mediates antifibrotic actions; in contrast, activation of CB1 receptors positively stimulates the PI3K/Akt pathway to promote the proliferation and apoptosis of HSCs. TLR: Toll-like receptor.
Paper: Fibrogenesis in alcoholic liver disease. Hideki Fujii, et al. World J Gastroenterol. 2014 Jul 7;20(25):8048-8054. PMC4081675, Figure 1
Pathway figure: Signaling pathways regulating hepatic stellate cell activation in alcoholic liver disease
